References for The EH Domain-containing Protein 1 (ETMP1) Family (TC 1.F.3)
============================================================

Cai, B., S.S.P. Giridharan, J. Zhang, S. Saxena, K. Bahl, J.A. Schmidt, P.L. Sorgen, W. Guo, N. Naslavsky, and S. Caplan. (2013). Differential roles of C-terminal Eps15 homology domain proteins as vesiculators and tubulators of recycling endosomes. J. Biol. Chem. 288: 30172-30180.
Della Sala, A., L. Tasca, C. Butnarasu, V. Sala, G. Prono, A. Murabito, O.V. Garbero, E. Millo, L. Terranova, F. Blasi, A. Gramegna, S. Aliberti, A. Massarotti, S. Visentin, E. Hirsch, and A. Ghigo. (2024). A nonnatural peptide targeting the A-kinase anchoring function of PI3Kγ for therapeutic cAMP modulation in pulmonary cells. J. Biol. Chem. 300: 107873.
Rahajeng, J., S.S. Giridharan, N. Naslavsky, and S. Caplan. (2010). Collapsin response mediator protein-2 (Crmp2) regulates trafficking by linking endocytic regulatory proteins to dynein motors. J. Biol. Chem. 285: 31918-31922.
Santos, H.J., Y. Hanadate, K. Imai, H. Watanabe, and T. Nozaki. (2022). Entamoeba histolytica EHD1 Is Involved in Mitosome-Endosome Contact. mBio 13: e0384921.
Zhang, Y., X. Yang, Y. Liu, L. Ge, J. Wang, X. Sun, B. Wu, and J. Wang. (2022). Vav2 is a novel APP-interacting protein that regulates APP protein level. Sci Rep 12: 12752.